A biochemical reaction

## Equation
S-Adenosyl-L-methionine + Dihydrodemethylsterigmatocystin <=> S-Adenosyl-L-homocysteine + Dihydrosterigmatocystin

## Compounds
* S-Adenosyl-L-methionine (C00019, C15H22N6O5S)
* S-Adenosyl-L-homocysteine (C00021, C14H20N6O5S)
* Dihydrodemethylsterigmatocystin (C20444, C17H12O6)
* Dihydrosterigmatocystin (C20445, C18H14O6)

## Substrate-product pairs
* S-Adenosyl-L-methionine / S-Adenosyl-L-homocysteine (RC00003)
* Dihydrodemethylsterigmatocystin / Dihydrosterigmatocystin (RC00392)

## Pathways
* Aflatoxin biosynthesis (map00254)
* Metabolic pathways (map01100)
* Biosynthesis of secondary metabolites (map01110)

This reaction is S-adenosyl-L-methionine:dihydrodemethylsterigmatocystin 6-O-methyltransferase.
KEGG reaction R10403

## Enzymes
* demethylsterigmatocystin 6-O-methyltransferase (EC 2.1.1.109)

## Orthologs
* demethylsterigmatocystin 6-O-methyltransferase (OMTB, dmtA, K17649)

## Cross-references
* RHEA: 75078
